Curated chemical-gene interactions, Comparative Toxicogenomics Database
Organism: Rattus norvegicus

The compound results in increased expression of protein:
- Gpt (PMID 34774704)

Interactions in context:
- [Antivenins co-treated with varespladib] inhibits the reaction [the compound results in increased expression of GPT protein] (PMID 34774704)

Effects on cell and tissue processes:
- the compound results in decreased blood coagulation, in Blood (PMID 34774704)
- [varespladib co-treated with Antivenins] inhibits the reaction [the compound results in decreased blood coagulation], in Blood (PMID 34774704)
- [Antivenins co-treated with varespladib] inhibits the reaction [[the compound affects creatinine metabolic process] which results in increased abundance of Creatinine], in Serum (PMID 34774704)
- Antivenins inhibits the reaction [[the compound affects creatinine metabolic process] which results in increased abundance of Creatinine], in Serum (PMID 34774704)
- the compound affects creatinine metabolic process, in Serum (PMID 34774704)
- [the compound affects creatinine metabolic process] which results in increased abundance of Creatinine, in Serum (PMID 34774704)
- the compound results in increased cytolysis, in Erythrocytes (PMID 27571102)
- varespladib inhibits the reaction [the compound results in increased cytolysis], in Erythrocytes (PMID 27571102)
- [Antivenins co-treated with varespladib] inhibits the reaction [the compound affects leukocyte homeostasis], in Blood (PMID 34774704)
- Antivenins inhibits the reaction [the compound affects leukocyte homeostasis], in Blood (PMID 34774704)
- the compound affects leukocyte homeostasis, in Blood (PMID 34774704)
- Antivenins inhibits the reaction [the compound affects lymphocyte homeostasis], in Blood (PMID 34774704)
- the compound affects lymphocyte homeostasis, in Blood (PMID 34774704)
- varespladib inhibits the reaction [the compound affects lymphocyte homeostasis], in Blood (PMID 34774704)
- varespladib promotes the reaction [Antivenins inhibits the reaction [the compound affects lymphocyte homeostasis]], in Blood (PMID 34774704)
- the compound affects monocyte homeostasis, in Blood (PMID 34774704)
- [Antivenins co-treated with varespladib] inhibits the reaction [the compound affects neutrophil homeostasis], in Blood (PMID 34774704)
- Antivenins inhibits the reaction [the compound affects neutrophil homeostasis], in Blood (PMID 34774704)
- the compound affects neutrophil homeostasis, in Blood (PMID 34774704)
- varespladib inhibits the reaction [the compound affects neutrophil homeostasis], in Blood (PMID 34774704)
- the compound results in increased phospholipase A2 activity (PMID 27571102)
- varespladib inhibits the reaction [the compound results in increased phospholipase A2 activity] (PMID 27571102)
- Antivenins inhibits the reaction [the compound affects regulation of circulating fibrinogen levels], in Blood (PMID 34774704)
- the compound affects regulation of circulating fibrinogen levels, in Blood (PMID 34774704)
- varespladib promotes the reaction [Antivenins inhibits the reaction [the compound affects regulation of circulating fibrinogen levels]], in Blood (PMID 34774704)

Compound: micrurus venom (MeSH C053972)
